1-deoxy-D-xylulose-5-phosphate synthase (gene DXS, UniProt Q4JVB5, HMDBP13186); also called 1-deoxyxylulose-5-phosphate synthase, DXP synthase, DXPS

Organism: Corynebacterium jeikeium K411
EC: 2.2.1.7
Specific function: Catalyzes the acyloin condensation reaction between C atoms 2 and 3 of pyruvate and glyceraldehyde 3-phosphate to yield 1-deoxy-D-xylulose-5-phosphate (DXP).
Domains: Transket_pyr (PF02779), Transketolase_C (PF02780), DXP_synthase_N (PF13292)

Pathways
1-deoxy-D-xylulose 5-phosphate biosynthesis; Biosynthesis of secondary metabolites (map01110); Terpenoid backbone biosynthesis (map00900); Thiamine metabolism (map00730)

Gene Ontology
Biological process: terpenoid biosynthetic process; thiamine biosynthetic process; 1-deoxy-D-xylulose 5-phosphate biosynthetic process
Molecular function: magnesium ion binding; thiamine pyrophosphate binding; 1-deoxy-D-xylulose-5-phosphate synthase activity

References
PMID 15968079